Reaction: NAD(P) + morphine = NAD(P)H + morphinone
Not balanced or not checked.

The same reaction in each source database:
- MetaCyc: morphine + NAD(P)+ <=> morphinone + NAD(P)H + H+
- ModelSEED: Morphine + NAD-P-OR-NOP = H+ + Morphinone + NADH-P-OR-NOP

Names: reductase, naloxone; MORPHINE-6-DEHYDROGENASE-RXN.c; morphine 6-dehydrogenase; morphine:NAD(P)+ 6-oxidoreductase; naloxone reductase
EC numbers: 1.1.1.218 (morphine 6-dehydrogenase)
Source identifiers: MetaCyc MORPHINE-6-DEHYDROGENASE-RXN, ModelSEED rxn20210
MetaNetX MNXR116063
